Ligand: compound 24 [PMID: 20346665]
Type: synthetic organic

Targets:
- mGlu1 receptor [GRM1] (allosteric modulator, negative; pIC50 8.7; human; PMID 20346665)
- mGlu1 receptor [GRM1] (allosteric modulator, negative; pKi 6.9; human; PMID 20346665)
- mGlu1 receptor [Grm1] (allosteric modulator, negative; pKi 6.9; rat; PMID 20346665)